EC 2.4.2.15: guanosine phosphorylase

Reaction catalysed:
- guanosine + phosphate = alpha-D-ribose 1-phosphate + guanine
Comments:
- Also acts on deoxyguanosine.
Class: Transferases (EC 2.-.-.-) > Glycosyltransferases (EC 2.4.-.-) > Pentosyltransferases (EC 2.4.2.-)
Rhea reactions: guanosine + phosphate = alpha-D-ribose 1-phosphate + guanine (RHEA:13233)
